A human disease entry

[Genes]
* (FMD1) FLNA (filamin A)
* (FMD2) MAP3K7 (mitogen-activated protein kinase kinase kinase 7)

[Pathways]
* MAPK signaling pathway (hsa04010)
* Integrin signaling (hsa04518)

[Networks]
* Integrin signaling (nt06548)

This disease is Frontometaphyseal dysplasia.
KEGG disease H02227
Category: Congenital malformation

Frontometaphyseal dysplasia (FMD) is a progressive sclerosing skeletal dysplasia affecting the long bones and skull. The cause of FMD in some individuals is mutations in the X-linked gene, FLNA. Recently, it has been reported that mutations in MAP3K7 that alter the activity of the TAK1 signaling complex cause FMD.

[Classification]
* Human diseases in ICD-11 classification > 20 Developmental anomalies > Multiple developmental anomalies or syndromes > LD25  Syndromes with face or limb anomalies as a major feature
* Pathway-based classification of diseases > Cellular processes > nt06548  Integrin signaling

[Cross-references]
* ICD-11: LD25.1
* MeSH: C538064
* OMIM: 305620 617137

[References]
* Robertson SP et al. Frontometaphyseal dysplasia: mutations in FLNA and phenotypic diversity. Am J Med Genet A 140:1726-36 (2006) doi:10.1002/ajmg.a.31322
* Wade EM et al. Mutations in MAP3K7 that Alter the Activity of the TAK1 Signaling Complex Cause Frontometaphyseal Dysplasia. Am J Hum Genet 99:392-406 (2016) doi:10.1016/j.ajhg.2016.05.024
